Organism: Burkholderia mallei ATCC 23344
Source: RegPrecise 3
Regulator type: Transcription factor
Size: 1 genes in 1 operons
Method: comparative genomics reconstruction; positions are relative to the first gene's start codon

Regulated operons:
- pdxO. Sites: CGTGGCTCCAA-(13)-CATGGATCTAT-(2)-ATGGTGCCACA at -103 (score 11.6); CATGGTGCCAC-(13)-TCGAGCTCTTC-(2)-AACGAACATGC at -67 (score 8.3). Genes: pdxO (BMAA1397): Pyridoxamine 5'-phosphate oxidase-related, FMN-binding.

Regulon: PdxW regulon
Biological process: Pyridoxine/pyridoxal homeostasis
Effector: Pyridoxal-5-phosphate
Regulator family: GntR/MocR
Regulator locus tag: BMAA1398
Regulog: PdxW - Burkholderia
